Source: MetaCyc pathway diagram

Processes:
1. 3-O-methylgallate + O2 => H+ + 2-pyrone-4,6-dicarboxylate + MeOH
   catalysed by: PMD (protocatechuate 4,5-dioxygenase β subunit, protocatechuate 4,5-dioxygenase α subunit); protocatechuate 4,5-dioxygenase (LigA, LigB); DesZ
2. 2-pyrone-4,6-dicarboxylate + H2O <=> (1E)-4-oxobut-1-ene-1,2,4-tricarboxylate + H+
   catalysed by: PmdD (inhibited by Co2+, Cu2+, Mn2+, Zn2+); 2-pyrone-4,6-dicarboxylate hydrolase; LigI (inhibited by 5,5'-dithio-bis-2-nitrobenzoate, Zn2+, N-ethylmaleimide); ProL (inhibited by Mn2+, p-chloromercuribenzoate, Cu2+, Zn2+, Co2+, Hg2+)
3. (1E)-4-oxobut-1-ene-1,2,4-tricarboxylate => (1E,3E)-4-hydroxybuta-1,3-diene-1,2,4-tricarboxylate
   catalysed by: GalD
4. (1E,3E)-4-hydroxybuta-1,3-diene-1,2,4-tricarboxylate + H2O <=> 2-hydroxy-4-oxobutane-1,2,4-tricarboxylate
   catalysed by: LigJ (needs or is activated by cys) (inhibited by Hg2+); GalB; ProH (inhibited by Zn2+, copper sulfate, p-chloromercuribenzoate, Hg2+); PmdE
5. 2-hydroxy-4-oxobutane-1,2,4-tricarboxylate <=> oxaloacetate + pyruvate
   catalysed by: PmdF; LigK (needs or is activated by Mg2+) (inhibited by N-ethylmaleimide, oxaloacetate, Hg2+); ProA (needs or is activated by Mg2+) (inhibited by p-chloromercuribenzoate, Hg2+, oxaloacetate); GalC (needs or is activated by Mn2+, Mg2+) (inhibited by oxaloacetate)
6. H+ + oxaloacetate => CO2 + pyruvate
   catalysed by: MaeE; ProA; LigK; Eda; NAD+-dependent malic enzyme, mitochondrial

This is the pathway methylgallate degradation

Identifier: METHYLGALLATE-DEGRADATION-PWY
